Polypeptide chain elongation in Caulobacter vibrioides (strain ATCC 19089 / CIP 103742 / CB 15) (Caulobacter crescentus)

Class: Protein biosynthesis

Member: Elongation factor P, gene efp (CC_0721), UniProt Q9AA85
  Location: Cytoplasm
  Function: Involved in peptide bond synthesis. Stimulates efficient translation and peptide-bond synthesis on native or reconstituted 70S ribosomes in vitro. Probably functions indirectly by altering the affinity of the ribosome for aminoacyl-tRNA, thus increasing their reactivity as acceptors for peptidyl transferase.
  Evidence for the pathway: by sequence model
